acetoxydehydroaustin biosynthetic gene cluster (FunBGCs FBGC00196)

Organism: Penicillium brasilianum MG11
Core enzymes: NR-PKS, TC (Pyr4), PT (UbiA)

Genes, in cluster order
- ausN (PMG11_09849; CEJ61313.1): UbiA-like prenyltransferase AusN
- ausM (PMG11_09850; CEJ61314.1): FAD-dependent monooxygenase AusM
- ausY (PMG11_09851; CEJ61315.1): major facilitator superfamily transporter AusY
- ausL (PMG11_09852; CEJ61316.1): terpene cyclase AusL
- ausX (PMG11_09853; CEJ61317.1): short-chain dehydrogenase/reductase AusX
- ausB (PMG11_09854; CEJ61318.1): FAD-dependent monooxygenase AusB
- ausC (PMG11_09855; CEJ61319.1): FAD-dependent monooxygenase AusC
- ausA (PMG11_09856; CEJ61320.1): polyketide synthase AusA
- ausD (PMG11_09857; CEJ61322.1): methyltransferase AusD

References: PMID 29076725, doi:10.1021/acschembio.7b00814